L-tryptophan biosynthesis in Yersinia pseudotuberculosis serotype O:3 (strain YPIII)

Class: Amino-acid biosynthesis

Sub-pathway: L-tryptophan from chorismate
Step 2 of 5: Anthranilate phosphoribosyltransferase, gene trpD (YPK_2044), UniProt B1JKS0, EC 2.4.2.18
  N-(5-phospho-beta-D-ribosyl)anthranilate + diphosphate = 5-phospho-alpha-D-ribose 1-diphosphate + anthranilate [RHEA:11768]
  Cofactors: Mg(2+)
  Evidence for the pathway: by sequence model
Step 5 of 5: Tryptophan synthase alpha chain, gene trpA (YPK_2047), UniProt B1JKS3, EC 4.2.1.20
  (1S,2R)-1-C-(indol-3-yl)glycerol 3-phosphate + L-serine = D-glyceraldehyde 3-phosphate + L-tryptophan + H2O [RHEA:10532]
  Evidence for the pathway: by sequence model
Step 5 of 5: Tryptophan synthase beta chain, gene trpB (YPK_2046), UniProt B1JKS2, EC 4.2.1.20
  (1S,2R)-1-C-(indol-3-yl)glycerol 3-phosphate + L-serine = D-glyceraldehyde 3-phosphate + L-tryptophan + H2O [RHEA:10532]
  Cofactors: pyridoxal 5'-phosphate
  Evidence for the pathway: by sequence model
